Text mining of the figure suggests these Homo sapiens genes: WNT3A, ATF6, CTNNB1, BCL2

Caption: miR-103/107 promoted ER stress-mediated apoptosis via the Wnt3a/β-catenin /ATF6 pathway in preadipocytes. miR-103/107 blocked wnt/β-catenin signaling by targeting Wnt3a, released the inhibitory effect of LEF1 on ATF6, and activated ATF6-related ER stress. On the other hand, ATF6 transcription inhibited Bcl2, finally inducing apoptosis.
Paper: miR-103/107 promote ER stress-mediated apoptosis via targeting the Wnt3a/β-catenin/ATF6 pathway in preadipocytes. Zhenzhen Zhang, et al. J Lipid Res. 2018 May;59(5):843-853. PMC5928437, Fig. 9
Pathway figure: miR-103/107 promoted ER stress-mediated apoptosis via the Wnt3a/Beta-catenin /ATF6 pathway in preadipocytes
